MNXR171355: reaction in the MetaNetX namespace

Reaction: alpha-maltohexaose (MNXM1093344) + O2 (MNXM735438) = H2O2 (MNXM732620) + D-maltohexaono-1,5-lactone (MNXM747019)
Mass and charge balanced.
Compounds:
- alpha-maltohexaose (MNXM1093344; chebi:61953), C36H62O31, charge 0, SMILES OC[C@H]1O[C@H](O[C@H]2[C@H](O)[C@@H](O)[C@@H](O[C@H]3[C@H](O)[C@@H](O)[C@@H](O[C@H]4[C@H](O)[C@@H](O)[C@@H](O[C@H]5[C@H](O)[C@@H](O)[C@@H](O[C@H]6[C@H](O)[C@@H](O)[C@@H](O)O[C@@H]6CO)O[C@@H]5CO)O[C@@H]4CO)O[C@@H]3CO)O[C@@H]2CO)[C@H](O)[C@@H](O)[C@@H]1O
- O2 (MNXM735438; chebi:15379), O2, charge 0, SMILES O=O
- H2O2 (MNXM732620; chebi:16240), H2O2, charge 0, SMILES [H]OO[H]
- D-maltohexaono-1,5-lactone (MNXM747019; chebi:143187), C36H60O31, charge 0, SMILES O=C1O[C@H](CO)[C@@H](O[C@H]2O[C@H](CO)[C@@H](O[C@H]3O[C@H](CO)[C@@H](O[C@H]4O[C@H](CO)[C@@H](O[C@H]5O[C@H](CO)[C@@H](O[C@H]6O[C@H](CO)[C@@H](O)[C@H](O)[C@H]6O)[C@H](O)[C@H]5O)[C@H](O)[C@H]4O)[C@H](O)[C@H]3O)[C@H](O)[C@H]2O)[C@H](O)[C@H]1O

The same reaction in each source database:
- Rhea 59684: D-maltohexaose + O2 = D-maltohexaono-1,5-lactone + H2O2
